PREPL: pathway-derived functional interactions
Reactome functional interaction network. Organism: Homo sapiens.

- PREPL acts on [catalysis] AVP, OXT.